The Hepcidin (Hepcidin) Family (TC 8.A.37)
==========================================

Transporter Classification Database family. Class 8: Accessory Factors Involved in Transport; subclass 8.A: Auxiliary transport proteins.

Hepcidin is known to increase intracellular iron through binding to and degrading ferroportin, which is a transmembrane protein that transports iron from the cytoplasm to the outside. Hepcidin (<100 nM/L) increases intracellular calcium when cells are exposed to high environmental iron concentrations (Li et al., 2012). L-type calcium channel, and ryanodine receptors are not involved. Antagonists of these channels inhibit abnormal calcium release from the sarco-endoplasmic reticulum. The increase of intracellular calcium induced by hepcidin is probably due to calcium release from the endoplasmic reticulum. Hepcidin is the key regulator of iron metabolism in humans through its inhibition of the iron-exporting protein ferroportin (Ehsani 2020).